Autotaxin-LPA2 GPCR axis is modulated by Gamma-irradiation and facilitates DNA damage repair
The autotaxin-LPA2 GPCR axis is modulated by γ-irradiation and facilitates DNA damage repair. Andrea Balogh, et al. Cell Signal. ;27(9):1751-1762. PMC4514920, F8

Radiation is known to induce the release of proinflammatory cytokines such as TNFα by hematopoietic cells into the blood which could upregulate ATX production through NF-κB in the endothelial lining of blood vessels and other yet to be identified target cells. This results in increased ATX enzyme activity and subsequent LPA content of plasma. In intestinal stem cell like cells, modeled by the IEC-6 cell line, the LPA2 receptor is upregulated in response to radiation induced DNA damage via an ATM- NF-κB dependent pathway. At the same time, ATX production is upregulated by the radiation-induced release of TNFα into the circulation. The elevated LPA content and receptor upregulation drives the enhanced DNA damage repair.

Possible Homo sapiens genes, matched automatically to the figure's text: NFKB1, TNF, ENPP2, SMG1, DMBX1, PCSK7, LPA, ATM, LPAR2, MAPK3, MAPK1, AKT1, AKT2, AKT3, PLG
